# MALL, mal, T-cell differentiation protein-like (Homo sapiens)

Lipid-related gene in the LIPID MAPS Proteome Database (LMP004339). Gene ID 7851. UniProt Q13021.

Synonyms: BENE
Alternate names: MAL-like protein
Map Location: 2q13
Summary: This gene encodes an element of the machinery for raft-mediated trafficking in endothelial cells. The encoded protein, a member of the MAL proteolipid family, predominantly localizes in glycolipid- and cholesterol-enriched membrane (GEM) rafts. It interacts with caveolin-1. [provided by RefSeq, Jul 2008]
Similarity: Belongs to the MAL family.
Similarity: Contains 1 MARVEL domain. {ECO
Subcellular Location: Membrane ; Multi-pass membrane protein .
GO process: cholesterol homeostasis (NAS)
GO component: clathrin-coated vesicle (IDA); cytoplasmic membrane-bounded vesicle (IDA); Golgi membrane (IDA); integral component of membrane (IEA); membrane raft (IDA); plasma membrane (IDA)
Domains: Marvel domain; Myelin and lymphocyte (MAL) protein